Therapeutic strategies targeting Wnt/Beta-catenin signaling
The crosstalk of Wnt/β-catenin signaling and p53 in acute kidney injury and chronic kidney disease. Wen-Hua Ming, et al. Kidney Res Clin Pract. 2024 Nov;43(6). PMC11615452, F2

In the AKI model, β-catenin can be activated and accumulated in cells by Wnt agonist and then transferred to the nucleus. With the involvement of CBP and LEF/TCF, β-catenin increases the transcription of target genes and finally alleviates the early renal function decline and renal structural damage caused by AKI. In the CKD-induced fibrosis model, sclerostin, DKK1 or PPAR-α can competitively bind to LRP5/6, thereby inhibiting β-catenin and its downstream signaling pathways which finally alleviate renal fibrosis. In addition, WIF, Klotho, or sFRP4 can competitively bind to Wnt ligands and frizzled receptors, thereby blocking the binding of Wnt ligands and frizzled receptors and ultimately inhibiting β-catenin and its downstream signaling pathways. Furthermore, ICG-001 competitively binds to CBP, which then inhibits β-catenin mediated gene expression.AKI, acute kidney injury; CBP, cyclic adenosine monophosphate response-element binding protein; CKD, chronic kidney disease; DKK-1, Dickkopf-1; ICG-001, indirect catenin inhibitor-gamma-001; LEF, lymphoid enhancer binding factor; LRP, lipoprotein receptor protein; PPAR-α, peroxisome proliferator-activated receptor-α; sFRP4, secreted frizzled-related protein 4; TCF, T-cell factor; WIF, Wnt inhibitory factor

Text mining of the figure suggests these Homo sapiens genes: CTNNB1, WIF1, SFRP4, DKK1
